Organism: Escherichia coli K-12 MG1655
Source: RegulonDB 14.5
Location: 3433690-3435161, forward strand
Promoter sequences: the transcription start is the capital letter

Genes in order:
1. def (b3287): peptide deformylase
2. fmt (b3288): 10-formyltetrahydrofolate:L-methionyl-tRNAfMet N-formyltransferase

Transcription units:
- def, fmt, from promoter defp (sigma70), start -40 from def, sequence caatctttgcgattggtcagtgatgctgtcaatcagagggggatttgtctagaatagaagAaataatctttctaactcctg. Weak evidence, PMID 8432722, 8112305.

Operon: def-fmt
